FOXJ1 (forkhead box J1)
Signalling relations curated in SPIKE. Organism: Homo sapiens.

Interacts with: GRB2 [PMID 17474147]